MNXR206805: reaction in the MetaNetX namespace

Reaction: (S)-carnitine + R total 2 coenzyme A = R total 2 carnitine + CoA
Not balanced or not checked.

The same reaction in each source database:
- VMH RTOTAL2CRNCPT1: L-Carnitine + R total 2 coenzyme A => Coenzyme A + R total 2 carnitine
- VMH RTOTAL2CRNCPT2: Coenzyme A + R total 2 carnitine => L-Carnitine + R total 2 coenzyme A
